Complex: SCF(TIR1) ubiquitin ligase complex, variant CUL1-RBX1A-ASK9
Organism: Arabidopsis thaliana
Complex Portal accession: CPX-1522
Also called: CRL1 complex; Cullin-RING Ligase 1 complex; Cullin-RING ubiquitin Ligase 1 complex; Cullin-Really Interesting New Gene E3 Ligase 1; Cullin-RING E3 ubiquitin ligase 1; SCF-TIR1 ubiquitin-ligase complex
Assembly: Heterotetramer

SCF-TIR1 is a member of the SCF (Skp1-Cullin-F-box) E3 ubiquitin ligase family, which catalyse the last step of ubiquitination cascade, promoting transfer of ubiquitin from an E2 enzyme to form a covalent bond with a substrate lysine. It perceives auxin signal and degrades Aux/IAA transcription repressors.

Properties: CUL1 is elongated and functions as a scaffold in the complex. ASK9 binds to the N-terminal region of CUL1 and acts as an adapter recruiting the F-box protein TIR1 which binds to indole-3-acetic acid (IAA) and the substrate, Aux/IAA transcription repressors. RBX1A binds to the C-terminal cullin-homology domain of CUL1 and recruits E2 enzyme. The leucine-rich repeat domain of TIR1 contains an inositol hexakisphosphate co-factor and recognizes auxin and the Aux/IAA polypeptide substrate through a single surface pocket. Anchored to the base of the TIR1 pocket, auxin binds to a partially promiscuous site. Docked on top of auxin, the Aux/IAA substrate peptide occupies the rest of the TIR1 pocket and completely encloses the hormone-binding site. By filling in a hydrophobic cavity at the protein interface, auxin enhances the TIR1-substrate interactions by acting as a molecular glue.

Gene Ontology: response to auxin (GO:0009733); SCF ubiquitin ligase complex (GO:0019005); auxin-activated signaling pathway (GO:0009734)

Components:
- myo-inositol hexakisphosphate (CHEBI:17401), 1 copy
- zinc(2+) (CHEBI:29105), 3 copies
- TIR1 (Protein TRANSPORT INHIBITOR RESPONSE 1, UniProt Q570C0), 1 copy
- RBX1A (RING-box protein 1a, UniProt Q940X7), 1 copy
- CUL1 (Cullin-1, UniProt Q94AH6), 1 copy
- ASK9 (SKP1-like protein 9, UniProt Q9LSX9), 1 copy

Ligands: indole-3-acetic acid (IAA) (CHEBI:16411)
EC: 2.3.2.27
Evidence: biological system reconstruction evidence based on inference from background scientific knowledge used in manual assertion (ECO:0005547)
References: PMID 17410169, PMID 21554755